Reaction: GDP + H(+) + beta-L-galactose 1-phosphate = GDP-beta-L-galactose + phosphate
Mass and charge balanced.

The same reaction in each source database:
- MetaCyc: GDP-beta-L-galactose + phosphate => H+ + GDP + beta-L-galactose 1-phosphate
- Rhea: GDP-beta-L-galactose + phosphate = beta-L-galactose 1-phosphate + GDP + H(+)
- ModelSEED: Phosphate + GDP-L-galactose = GDP + L-Galactose 1-phosphate
- ModelSEED: Phosphate + GDP-L-galactose = GDP + alpha-L-galactose-1-phosphate

Names: R07678; RXNQT-4141; GDP-L-galactose phosphorylase; GDP:alpha-L-galactose 1-phosphate guanylyltransferase; RXNQT-4141.c; VTC2; VTC5; rxn1510_p; GDP-L-galactose/GDP-D-glucose: hexose 1-phosphate guanylyltransferase
EC numbers: 2.7.7.-; 2.7.7.69 (GDP-L-galactose/GDP-D-glucose: hexose 1-phosphate guanylyltransferase)
Source identifiers: MetaCyc RXNQT-4141, Rhea 27698, ModelSEED rxn07493, ModelSEED rxn27009, ModelSEED rxn32841
MetaNetX MNXR192222
